Hypothetical pathogenetic pathway of sarcoidosis
Ocular sarcoidosis: clinical experience and recent pathogenetic and therapeutic advancements. Rosanna Dammacco, et al. Int Ophthalmol. 2020;40(12):3453-3467. PMC7669777, Fig. 5

Hypothetical pathogenetic pathway of sarcoidosis. Antigens interact with genetic, epigenetic and environmental factors to cause the following: a TLR2-mediated macrophage activation with the production of pro-inflammatory cytokines, such as TNF-α, IL-12, IL-18 and IL-6; b antigen presentation by MHC class II molecules on macrophages to CD4+ T cells; activation and differentiation of CD4+ T cells into Th1 and Th17.1 effector cells that produce IFN-γ and IL-2, and Th17 cells that produce IL-17; c impaired regulatory T cell response; d up-regulation of the mTORC1 pathway; e up-regulation of SAA followed by SAA aggregation within the granuloma and amplification of the Th1 immune response. Abbreviations. TLR: toll-like receptor; MHC: major histocompatibility complex; IL: interleukin; TNF: tumor necrosis factor; IFN: interferon; mTORC1: mechanistic target of rapamycin complex 1; SAA: serum amyloid A
